thioredoxin pathway

Organism: Escherichia coli K-12 MG1655
Source: EcoCyc 27.1

Steps:
1. an oxidized thioredoxin + NADPH + H+ => a reduced thioredoxin + NADP+ (EC 1.8.1.9; THIOREDOXIN-REDUCT-NADPH-RXN)
   enzyme: thioredoxin reductase, encoded by trxB (b0888); cofactors: FAD; inhibited by p-mercuribenzoate, arsenite, dichlorocadmium, hydrogen cyanide; evidence: experimental, PMID 2644268. Note: The purification and characterization of thioredoxin reductase described in [PMID 14245401] was for Escherichia coli B.
   follows step 2
2. a reduced thioredoxin + an oxidized electron acceptor => an oxidized thioredoxin + a reduced electron acceptor (THIOREDOXIN-RXN)
   no enzyme is linked to this step in the database

Genes (3): trxB, trxC, trxA

Identifier: THIOREDOX-PWY
Pathway class: Reductants Biosynthesis
Evidence: experimental

Summary:
General Background

The thiol redox system of Escherichia coli consists of the thioredoxin pathway (shown here) and the glutathione/glutaredoxin pathway (see glutathione-glutaredoxin redox reactions). Electrons from NADPH flow through these pathways via gradients in redox potentials. Thioredoxin and glutaredoxin reduce disulfide bonds by a thiol-disulfide exchange mechanism involving two active site cysteine residues in the motif CXXC (where X is any amino acid) that form either a disulfide or a dithiol. In addition to the importance of thiol redox potential [PMID 10464247], other important factors in the thiol redox system are cellular location [PMID 9724776] and the overall redox state of the cell. Both the thioredoxin and glutathione pathways appear to operate in parallel. Genetic studies in E. coli have shown the two pathways to be functionally redundant during aerobic growth, although inactivation of both pathways results in unviability. Reviewed in [PMID 17659286, 18423382, 11544348]. 

The thioredoxin pathway is involved in reducing important cytoplasmic enzymes such as the essential ribonucleotide reductase, as well as 3'-phosphoadenosine-5'-phosphosulfate reductase and methionine sulfoxide reductases A and B. E. coli thioredoxin also binds to bacteriophage T7 DNA polymerase and serves as its processivity factor for polymerization during phage growth ([PMID 20080681] and in [PMID 9440688]). In addition, many other proteins that may interact with thioredoxin have been identified [PMID 15502869, 15004283]. Thioredoxin is also involved in a pathway for the trans-membrane transfer of reducing potential from the cytoplasm to the periplasm to reduce the protein disulfide isomerase DbsC [PMID 9352906, 19258316]. After acting as a reductant, disulfide-containing oxidized thioredoxin is reduced back to a dithiol by thioredoxin reductase, an FAD-containing, NADPH-dependent enzyme. Reviewed in [PMID 17659286]. 

The thiol redox system is present in taxonomic groups from archaea to man. However, despite structural and mechanistic similariteis between prokaryotic and eukaryotic thiol redox systems, their overall cellular functions differ (reviewed in [PMID 17659286] and [PMID 11012661]). 

About This Pathway

In this pathway diagram, clicking on the protein class named "a reduced thioredoxin" will display a page showing two instances of this class named reduced thioredoxin 2 and thioredoxin 1. As shown in the gene-reaction schematic on this page, these proteins are the products of genes trxC and trxA, respectively. Clicking on either of the instance names (or on their gene or protein symbols in the gene-reaction schematic) will display a page showing some structural and functional properties of the respective protein.

Again in the pathway diagram, clicking on the protein class named "an oxidized thioredoxin" will display a page showing two instances of this class named oxidized thioredoxin and oxidized thioredoxin 2. Note that in the gene-reaction schematic shown on this page the reduced thioredoxins are considered to be the direct gene products and their oxidized forms are shown separately as modified forms of the gene products.

In E. coli TrxA is a more well studied thiol-disulfide oxidoreductase than TrxC (Trx2). TrxC was identified later as a novel thioredoxin that forms a subfamily of the TrxA protein family. The gene encoding TrxC is under control of the transcriptional regulator OxyR which responds to oxidative stress, although the biological role of TrxC remains to be fully elucidated [PMID 9388228, 12952960].
